# NiaR regulon

Organism: Bacillus subtilis subsp. subtilis str. 168
Source: RegPrecise 3
Regulator type: Transcription factor
Regulation mode: repressor
Size: 6 genes in 3 operons
Method: comparative genomics reconstruction; positions are relative to the first gene's start codon

Regulated operons:
Operon niaP
  Site: ACAATGTGTAAAGACAGGTGTA at -63 (score 5)
  niaP (BSU02950): Niacin transporter NiaP
Operon nifS-niaR
  Site: TACACCTGTCTTGACACCTATA at -83 (score 6.5)
  nifS (BSU27880): Cysteine desulfurase (EC 2.8.1.7)
  niaR (BSU27890): NAD biosynthesis transcription regulator, HTH_11 family
Operon nadB-nadC-nadA
  Site: TATAGGTGTCAAGACAGGTGTA at -41 (score 6.5)
  nadB (BSU27870): L-aspartate oxidase (EC 1.4.3.16)
  nadC (BSU27860): Probable nicotinate-nucleotide pyrophosphorylase [carboxylating] (EC 2.4.2.19)
  nadA (BSU27850): Quinolinate synthetase (EC 4.1.99.-)

Biological process: NAD biosynthesis
Effector: Niacin
Regulator family: NiaR
Regulator locus tag: BSU27890
Regulog: NiaR - Bacillales
